# Trehalose dimycolate + H2O <=> Mycolic acid + Trehalose monomycolate
KEGG reaction R13279

## Equation
Trehalose dimycolate + H2O <=> Mycolic acid + Trehalose monomycolate

## Compounds
- H2O (C00001, H2O)
- Trehalose monomycolate (C22876, C22H38O13R(R1))
- Trehalose dimycolate (C22877, C32H54O15R2(R1)2)
- Mycolic acid (C22878, C10H18O3R(R1))

## Substrate-product pairs
- Trehalose dimycolate / Mycolic acid (RC00020)
- Trehalose monomycolate / Trehalose dimycolate (RC00041)

## Pathways
- Mycolic acid biosynthesis (map00074)
- Metabolic pathways (map01100)
- Biosynthesis of secondary metabolites (map01110)

## Orthologs
- trehalose dimycolate hydrolase (tdmh, K27308)
- trehalose dimycolate hydrolase (cut3, tdmh, K27359)

## Comment
- general reaction

## References
- Ojha AK et al. Enzymatic hydrolysis of trehalose dimycolate releases free mycolic acids during mycobacterial growth in biofilms. J Biol Chem 285:17380-9 (2010) PMID:20375425
- Yang Y et al. Exposure to a cutinase-like serine esterase triggers rapid lysis of multiple  mycobacterial species. J Biol Chem 288:382-92 (2013) PMID:23155047
- Yang Y et al. A hydrolase of trehalose dimycolate induces nutrient influx and stress sensitivity to balance intracellular growth of Mycobacterium tuberculosis. Cell Host Microbe 15:153-63 (2014) PMID:24528862
